Data on one enzyme class from the literature (BRENDA) (part 9 of 14)

KM (continued):
- 7.89 mM for NADH (wild-type, pH 7.5, 35°C); Candida parapsilosis [Zhang 2008a]
- 8.03 mM for 2-hydroxyacetophenone (mutant DELTA31, with NADH as cofactor, at 35°C in 100 mM acetate buffer (pH 5.0)); Candida parapsilosis [Zhang 2008b]
- 8.03 mM for NADH (deletion mutant lacking 31 N-terminal amino acids, pH 7.5, 35°C); Candida parapsilosis [Zhang 2008a]
- 8.45 mM for 2-hydroxyacetophenone (mutant V270D, with NADH as cofactor, at 35°C in 100 mM acetate buffer (pH 5.0)); Candida parapsilosis [Zhang 2008b]
- 8.45 mM for NADH (mutant V270D, pH 7.5, 35°C); Candida parapsilosis [Zhang 2008a]
- 8.67 mM for 2-hydroxyacetophenone (mutant S172T, with NADH as cofactor, at 35°C in 100 mM acetate buffer (pH 5.0)); Candida parapsilosis [Zhang 2008b]
- 8.67 mM for NADH (mutant S172T, pH 7.5, 35°C); Candida parapsilosis [Zhang 2008a]
- 9.5 mM for 2-butanone (pH 7.5, 37°C); Methanobacterium palustre [Bleicher 1991]

kcat:
- 0.0001 s-1 for NADPH (isoform Cbr3, at pH 7.0 and 37°C); Mus musculus [Breysse 2020]
- 0.00027 s-1 for 1-(3-methyl-1,4-dioxidoquinoxalin-2-yl)ethanone (pH 7.4, 37°C); Sus scrofa [Tang 2012]
- 0.00062 s-1 for 1-(3-methyl-1,4-dioxidoquinoxalin-2-yl)ethanone (pH 7.4, 37°C); Gallus gallus [Tang 2012]
- 0.0014 s-1 for doxorubicin (isoform Cbr3, at pH 7.0 and 37°C); Mus musculus [Breysse 2020]
- 0.009167 s-1 for 4-benzoylpyridine (mutant P230W); Homo sapiens [Miura 2009b]
- 0.0092 s-1 for menadione (pH 6.5, 25°C); Homo sapiens [Miura 2008]
- 0.0098 s-1 for 4-nitrobenzaldehyde (pH 6.5, 25°C); Homo sapiens [Miura 2008]
- 0.01 s-1 for all-trans-retinol (pH 7.4); Canis lupus familiaris [Endo 2007]
- 0.0103 s-1 for 4-benzoylpyridine (wild-type); Homo sapiens [Miura 2009b]
- 0.0103 s-1 for doxorubicin; Homo sapiens [Kassner 2008]
- 0.011 s-1 for menadione (wild-type); Homo sapiens [Miura 2009b]
- 0.012 s-1 for 4-benzoylpyridine (pH 6.5, 25°C); Homo sapiens [Miura 2008]
- 0.01217 s-1 for menadione (mutant P230W); Homo sapiens [Miura 2009b]
- 0.015 s-1 for doxorubicin (isoform Cbr1, at pH 7.0 and 37°C); Mus musculus [Breysse 2020]
- 0.0283 s-1 for 4-nitrobenzaldehyde (at 100 mM sodium phosphate buffer, pH 6.5, 0.065 mM NADPH, 25°C); Cricetulus griseus [Miura 2009a]
- 0.036 s-1 for NADPH (isoform Cbr1, at pH 7.0 and 37°C); Mus musculus [Breysse 2020]
- 0.04167 s-1 for menadione (mutant W230P); Cricetulus griseus [Miura 2009b]
- 0.0483 s-1 for menadione (wild-type); Cricetulus griseus [Miura 2009b]
- 0.053 s-1 for 4-benzoylpyridine (at 100 mM sodium phosphate buffer, pH 6.5, 0.065 mM NADPH, 25°C); Cricetulus griseus [Miura 2009a]
- 0.063 s-1 for 4-benzoylpyridine (wild-type); Cricetulus griseus [Miura 2009b]
- 0.065 s-1 for 4-benzoylpyridine (mutant W230P); Cricetulus griseus [Miura 2009b]
- 0.07 s-1 for 9-cis-retinal (pH 7.4); Canis lupus familiaris [Endo 2007]
- 0.08 s-1 for all-trans-retinal (pH 7.4); Canis lupus familiaris [Endo 2007]
- 0.15 s-1 for doxorubicin (single nucleotide polymorphism V88I mutation); Homo sapiens [Bains 2009]
- 0.15 s-1 for menadione (pH 7.4, 37°C); Sus scrofa [Tang 2012]
- 0.17 s-1 for isatin (wild-type, pH 7.4, 25°C); Homo sapiens [Hartmanova 2013]
- 0.17 s-1 for isatin (wild-type, pH 7.4, 37°C); Homo sapiens [Hartmanova 2013]
- 0.18 s-1 for acetone (pH 6.5, 25°C); Gallus gallus [Fukuda 2015]
- 0.18 s-1 for doxorubicin (single nucleotide polymorphism P131S mutation); Homo sapiens [Bains 2009]
- 0.183 s-1 for 4-benzoylpyridine (mutant W230P); Rattus norvegicus [Miura 2009b]
- 0.19 s-1 for menadione (single nucleotide polymorphism V88I mutation); Homo sapiens [Bains 2009]
- 0.21 s-1 for doxorubicin (wild-type); Homo sapiens [Bains 2009]
- 0.23 s-1 for 4-benzoylpyridine (wild-type); Rattus norvegicus [Miura 2009b]
- 0.25 s-1 for 1,4-Naphthoquinone (after treatment with S-nitrosoglutathione, pH 7.4, 25°C); Homo sapiens [Hartmanova 2013]
- 0.25 s-1 for 4-benzoylpyridine (enzyme modified by S-nitrosoglutathione, pH 7.4, 37°C); Homo sapiens [Hartmanova 2013]
- 0.27 s-1 for menadione (pH 6.5, 25°C); Gallus gallus [Fukuda 2015]
- 0.28 s-1 for 1,4-Naphthoquinone (enzyme modified by S-nitrosoglutathione, pH 7.4, 37°C); Homo sapiens [Hartmanova 2013]
- 0.28 s-1 for menadione (after treatment with S-nitrosoglutathione, pH 7.4, 25°C); Homo sapiens [Hartmanova 2013]
- 0.3 s-1 for 4-benzoylpyridine (after treatment with S-nitrosoglutathione, pH 7.4, 25°C); Homo sapiens [Hartmanova 2013]
- 0.3 s-1 for 4-nitrobenzaldehyde (at 100 mM sodium phosphate buffer, pH 6.5, 0.065 mM NADPH, 25°C); Cricetulus griseus [Miura 2009a]
- 0.3 s-1 for isatin (enzyme modified by S-nitrosoglutathione, pH 7.4, 37°C); Homo sapiens [Hartmanova 2013]
- 0.3 s-1 for menadione (wild-type); Homo sapiens [Bains 2009]
- 0.32 s-1 for 2,3-Hexanedione (after treatment with S-nitrosoglutathione, pH 7.4, 25°C); Homo sapiens [Hartmanova 2013]
- 0.32 s-1 for menadione (enzyme modified by S-nitrosoglutathione, pH 7.4, 37°C); Homo sapiens [Hartmanova 2013]
- 0.33 s-1 for menadione (single nucleotide polymorphism P131S mutation); Homo sapiens [Bains 2009]
- 0.38 s-1 for oracin (enzyme modified by S-nitrosoglutathione, pH 7.4, 37°C); Homo sapiens [Hartmanova 2013]
- 0.45 s-1 for estrone (pH 6.5, 25°C); Gallus gallus [Fukuda 2015]
- 0.48 s-1 for daunorubicin (enzyme modified by S-nitrosoglutathione, pH 7.4, 37°C); Homo sapiens [Hartmanova 2013]
- 0.51 s-1 for menadione (pH 6.0); Canis lupus familiaris [Endo 2007]
- 0.5167 s-1 for isatin (at 100 mM sodium phosphate buffer, pH 6.5, 0.065 mM NADPH, 25°C); Cricetulus griseus [Miura 2009a]
- 0.55 s-1 for 1,4-Naphthoquinone (wild-type, pH 7.4, 25°C); Homo sapiens [Hartmanova 2013]
- 0.55 s-1 for 1,4-Naphthoquinone (wild-type, pH 7.4, 37°C); Homo sapiens [Hartmanova 2013]
- 0.583 s-1 for isatin (at 100 mM sodium phosphate buffer, pH 6.5, 0.065 mM NADPH, 25°C); Cricetulus griseus [Miura 2009a]
- 0.6 s-1 for testosterone (pH 6.5, 25°C); Gallus gallus [Fukuda 2015]
- 0.68 s-1 for menadione (wild-type, pH 7.4, 25°C); Homo sapiens [Hartmanova 2013]
- 0.68 s-1 for menadione (wild-type, pH 7.4, 37°C); Homo sapiens [Hartmanova 2013]
- 0.68 s-1 for prostaglandin E2 (pH 6.5, 25°C); Gallus gallus [Fukuda 2015]
- 1 s-1 for 4-(methylnitrosamino)-1-(3-pyridyl)-1-butanone (enzyme modified by S-nitrosoglutathione, pH 7.4, 37°C); Homo sapiens [Hartmanova 2013]
- 1.03 s-1 for 4-benzoylpyridine (at 100 mM sodium phosphate buffer, pH 6.5, 0.065 mM NADPH, 25°C); Cricetulus griseus [Miura 2009a]
- 1.05 s-1 for ethyl 4-chloro-3-oxobutanoate (pH 6.0, 50°C); Aeropyrum pernix [Fukuda 2016]
- 1.087 s-1 for 4-nitrobenzaldehyde (at 100 mM sodium phosphate buffer, pH 6.5, 0.065 mM NADPH, 25°C); Cricetulus griseus [Miura 2009a]
- 1.12 s-1 for daunorubicin (mutant D218V, pH 7.4, 37°C); Canis lupus familiaris [Ferguson 2015]
- 1.12 s-1 for menadione (mutant D218V, pH 7.4, 37°C); Canis lupus familiaris [Ferguson 2015]
- 1.13 s-1 for 2-hydroxyacetophenone (mutant S172T, with NADH as cofactor, at 35°C in 100 mM acetate buffer (pH 5.0)); Candida parapsilosis [Zhang 2008b]
- 1.13 s-1 for NADH (mutant S172T, pH 7.5, 35°C); Candida parapsilosis [Zhang 2008a]
- 1.19 s-1 for daunorubicin (single nucleotide polymorphism V88I mutation); Homo sapiens [Bains 2009]
- 1.2 s-1 for 4-benzoylpyridine (wild-type, pH 7.4, 25°C); Homo sapiens [Hartmanova 2013]
- 1.2 s-1 for 4-benzoylpyridine (wild-type, pH 7.4, 37°C); Homo sapiens [Hartmanova 2013]
- 1.21 s-1 for 2-hydroxyacetophenone (mutant S67D/H68D, NADPH as cofactor); Candida parapsilosis [Zhang 2009b]
- 1.21 s-1 for 2-hydroxyacetophenone (mutant S67D/H68D, with NADPH as cofactor, at 35°C in 100 mM acetate buffer (pH 5.0)); Candida parapsilosis [Zhang 2008b]
- 1.21 s-1 for NADPH (mutant S67D/H68D, pH 7.5, 35°C); Candida parapsilosis [Zhang 2008a]
- 1.22 s-1 for 2-hydroxyacetophenone (mutant V270D, with NADH as cofactor, at 35°C in 100 mM acetate buffer (pH 5.0)); Candida parapsilosis [Zhang 2008b]
- 1.22 s-1 for NADH (mutant V270D, pH 7.5, 35°C); Candida parapsilosis [Zhang 2008a]
- 1.225 s-1 for isatin (at 100 mM sodium phosphate buffer, pH 6.5, 0.065 mM NADPH, 25°C); Cricetulus griseus [Miura 2009a]
- 1.24 s-1 for 2-hydroxyacetophenone (mutant DELTA31, with NADH as cofactor, at 35°C in 100 mM acetate buffer (pH 5.0)); Candida parapsilosis [Zhang 2008b]
- 1.24 s-1 for NADH (deletion mutant lacking 31 N-terminal amino acids, pH 7.5, 35°C); Candida parapsilosis [Zhang 2008a]
- 1.26 s-1 for 2-hydroxyacetophenone (mutant S67D/H68D, NADH as cofactor); Candida parapsilosis [Zhang 2009b]
- 1.26 s-1 for 2-hydroxyacetophenone (mutant S67D/H68D, with NADH as cofactor, at 35°C in 100 mM acetate buffer (pH 5.0)); Candida parapsilosis [Zhang 2008b]
- 1.26 s-1 for NADH (mutant S67D/H68D, pH 7.5, 35°C); Candida parapsilosis [Zhang 2008a]
- 1.27 s-1 for 9,10-phenanthrenequinone (pH 6.0, 50°C); Aeropyrum pernix [Fukuda 2016]
- 1.27 s-1 for daunorubicin (wild-type, pH 7.4, 37°C); Homo sapiens [Hartmanova 2013]
- 1.32 s-1 for 2-hydroxyacetophenone (wild-type, NADH as cofactor); Candida parapsilosis [Zhang 2009b]
- 1.32 s-1 for 2-hydroxyacetophenone (wild-type, with NADH as cofactor, at 35°C in 100 mM acetate buffer (pH 5.0)); Candida parapsilosis [Zhang 2008b]
- 1.32 s-1 for NADH (wild-type, pH 7.5, 35°C); Candida parapsilosis [Zhang 2008a]
- 1.34 s-1 for 2-hydroxyacetophenone (mutant V270D, with NADPH as cofactor, at 35°C in 100 mM acetate buffer (pH 5.0)); Candida parapsilosis [Zhang 2008b]
- 1.34 s-1 for NADPH (mutant V270D, pH 7.5, 35°C); Candida parapsilosis [Zhang 2008a]
- 1.36 s-1 for 2-hydroxyacetophenone (mutant S172T, with NADPH as cofactor, at 35°C in 100 mM acetate buffer (pH 5.0)); Candida parapsilosis [Zhang 2008b]
- 1.36 s-1 for NADPH (mutant S172T, pH 7.5, 35°C); Candida parapsilosis [Zhang 2008a]
- 1.39 s-1 for 2-hydroxyacetophenone (mutant DELTA31, with NADPH as cofactor, at 35°C in 100 mM acetate buffer (pH 5.0)); Candida parapsilosis [Zhang 2008b]
- 1.39 s-1 for NADPH (deletion mutant lacking 31 N-terminal amino acids, pH 7.5, 35°C); Candida parapsilosis [Zhang 2008a]
- 1.48 s-1 for 2-hydroxyacetophenone (wild-type, NADPH as cofactor); Candida parapsilosis [Zhang 2009b]
- 1.48 s-1 for 2-hydroxyacetophenone (wild-type, with NADPH as cofactor, at 35°C in 100 mM acetate buffer (pH 5.0)); Candida parapsilosis [Zhang 2008b]
- 1.48 s-1 for NADPH (wild-type, pH 7.5, 35°C); Candida parapsilosis [Zhang 2008a]
- 1.52 s-1 for 2,3-Hexanedione (enzyme modified by S-nitrosoglutathione, pH 7.4, 37°C); Homo sapiens [Hartmanova 2013]
- 1.67 s-1 for oracin (wild-type, pH 7.4, 37°C); Homo sapiens [Hartmanova 2013]
- 1.72 s-1 for 2-hydroxyacetophenone (mutant H68D/P69D, NADPH as cofactor); Candida parapsilosis [Zhang 2009b]
- 1.94 s-1 for daunorubicin (wild-type); Homo sapiens [Bains 2009]
- 1.95 s-1 for 2-hydroxyacetophenone (mutant H68D, NADPH as cofactor); Candida parapsilosis [Zhang 2009b]
- 1.967 s-1 for 4-benzoylpyridine (at 100 mM sodium phosphate buffer, pH 6.5, 0.065 mM NADPH, 25°C); Cricetulus griseus [Miura 2009a]
- 10 s-1 for heptanophenone (pH 6.0); Canis lupus familiaris [Endo 2007]
- 10.7 s-1 for 2,3-Pentanedione (pH 7.0, 25°C); Gluconobacter oxydans [Schweiger 2010]
- 10.83 s-1 for S-nitrosoglutathione (mutant P230W/D236A/K238P/D239K/S240A/I241T/R242K/T243S/V244PpH 7.4, temperature not specified in the publication); Homo sapiens [Staab 2011]
- 106 s-1 for Cyclopentanol (pH 7.5, 37°C); Methanobacterium palustre [Bleicher 1991]
- 11 s-1 for valerophenone (pH 6.0); Canis lupus familiaris [Endo 2007]
- 11.2 s-1 for ethyl 2-oxo-4-phenylbutyrate (pH 9.0, 70°C, recombinant enzyme); Thermotoga maritima [Ma 2013]
- 110 s-1 for menadione (wild-type, 37°C, pH 7.4); Homo sapiens [Gonzalez-Covarrubias 2007]
- 12.5 s-1 for ethyl 2-methylacetoacetate (pH 9.0, 70°C, recombinant enzyme); Thermotoga maritima [Ma 2013]
- 120 s-1 for NADH (pH 6.5, 30°C, recombinant mutant S1M4); Starmerella magnoliae [Morikawa 2005]
- 123 s-1 for (S)-2-butanol (pH 7.5, 37°C); Methanobacterium palustre [Bleicher 1991]
- 129 s-1 for NADPH (pH 7.5, 37°C); Methanobacterium palustre [Bleicher 1991]
- 129 s-1 for propanone (pH 7.5, 37°C); Methanobacterium palustre [Bleicher 1991]
- 13 s-1 for acenaphthenequinone (pH 6.0); Canis lupus familiaris [Endo 2007]
- 14 s-1 for isatin (pH 6.0); Canis lupus familiaris [Endo 2007]
- 149 s-1 for 2-butanol (pH 7.5, 37°C); Methanobacterium palustre [Bleicher 1991]
- 149 s-1 for NADPH (mutant V88I, 37°C, pH 7.4); Homo sapiens [Gonzalez-Covarrubias 2007]
- 15 s-1 for n-butyrophenone (pH 6.0); Canis lupus familiaris [Endo 2007]
- 16.3 s-1 for NADPH (pH 7.4, 37°C, recombinant isozyme CBR V244); Homo sapiens [Lakhman 2005]
- 16.4 s-1 for 2,2,2-trifluoroacetophenone (pH 9.0, 70°C, recombinant enzyme); Thermotoga maritima [Ma 2013]
- 17 s-1 for 1-phenylisatin (pH 6.0); Canis lupus familiaris [Endo 2007]
- 17 s-1 for 4-benzoylpyridine (pH 6.0); Canis lupus familiaris [Endo 2007]
- 17 s-1 for 4-hexanoylpyridine (pH 6.0); Canis lupus familiaris [Endo 2007]
- 177 s-1 for (R)-2-butanol (pH 7.5, 37°C); Methanobacterium palustre [Bleicher 1991]
- 179 s-1 for NADPH (wild-type, 37°C, pH 7.4); Homo sapiens [Gonzalez-Covarrubias 2007]
- 18 s-1 for 2-Pentanone (pH 7.5, 37°C); Methanobacterium palustre [Bleicher 1991]
- 18 s-1 for prostaglandin E2 (mutant V88I, 37°C, pH 7.4); Homo sapiens [Gonzalez-Covarrubias 2007]
- 183 s-1 for acetoin (pH 7.5, 37°C); Methanobacterium palustre [Bleicher 1991]
- 190.8 s-1 for 3-glutathionyl-propanal (pH 8.4, 25°C); Homo sapiens [Rotondo 2016]
- 2.02 s-1 for 4-(methylnitrosamino)-1-(3-pyridyl)-1-butanone (wild-type, pH 7.4, 37°C); Homo sapiens [Hartmanova 2013]
- 2.02 s-1 for daunorubicin (single nucleotide polymorphism P131S mutation); Homo sapiens [Bains 2009]
- 2.02 s-1 for S-nitrosoglutathione (mutant C227S, pH 7.4, temperature not specified in the publication); Homo sapiens [Staab 2011]
- 2.23 s-1 for 2-hydroxyacetophenone (mutant P69D, NADPH as cofactor); Candida parapsilosis [Zhang 2009b]
- 2.32 s-1 for 2-hydroxyacetophenone (mutant S67D/P69D, NADPH as cofactor); Candida parapsilosis [Zhang 2009b]
- 2.33 s-1 for 9,10-phenanthrenequinone (pH 6.5, 25°C); Gallus gallus [Fukuda 2015]
- 2.35 s-1 for 2-hydroxyacetophenone (mutant S67D, NADPH as cofactor); Candida parapsilosis [Zhang 2009b]
- 2.5 s-1 for methyl glyoxal (pH 6.0, 25°C); Kluyveromyces marxianus [Akita 2015]
- 2.5 s-1 for p-toluquinone (pH 6.0, 50°C); Aeropyrum pernix [Fukuda 2016]
- 2.55 s-1 for isatin (pH 6.5, 25°C); Gallus gallus [Fukuda 2015]
- 2.62 s-1 for S-nitrosoglutathione (wild-type, pH 7.4, temperature not specified in the publication); Homo sapiens [Staab 2011]
- 2.67 s-1 for NADPH (pH 6.0, 25°C); Kluyveromyces marxianus [Akita 2015]
- 2.72 s-1 for 1-(3-methyl-4-oxidoquinoxalin-2-yl)ethanone (pH 7.4, 37°C); Gallus gallus [Tang 2012]
- 2.89 s-1 for 1-(3-methyl-4-oxidoquinoxalin-2-yl)ethanone (pH 7.4, 37°C); Sus scrofa [Tang 2012]
- 20 s-1 for 16-ketoestrone (pH 6.0); Canis lupus familiaris [Endo 2007]
- 20 s-1 for 9,10-phenanthrenequinone (pH 6.0); Canis lupus familiaris [Endo 2007]
- 20.45 s-1 for S-nitrosoglutathione (mutant Q142M/C143S/P230W/D236A/K238P/D239K/S240A/I241T/R242K/T243S/V244P/H270S, pH 7.4, temperature not specified in the publication); Homo sapiens [Staab 2011]
- 20.5 s-1 for menadione (pH 7.4, 37°C, recombinant isozyme CBR M244); Homo sapiens [Lakhman 2005]
- 220 s-1 for 4-oxonon-2-enal (pH 7.4, 37°C, recombinant enzyme); Homo sapiens [Doorn 2004]
- 23 s-1 for 2,3-heptanedione (pH 6.0); Canis lupus familiaris [Endo 2007]
- 23 s-1 for 2,3-Pentanedione (pH 6.0); Canis lupus familiaris [Endo 2007]
- 23.8 s-1 for methylglyoxal (pH 7.0, 25°C); Gluconobacter oxydans [Schweiger 2010]
- 23.8 s-1 for NADPH (pH 8.4, 25°C); Homo sapiens [Rotondo 2016]
- 24 s-1 for 2,3-Hexanedione (pH 6.0); Canis lupus familiaris [Endo 2007]
- 243 s-1 for 2-propanol (pH 7.5, 37°C); Methanobacterium palustre [Bleicher 1991]
- 243 s-1 for NADP+ (pH 7.5, 37°C); Methanobacterium palustre [Bleicher 1991]
- 246 s-1 for menadione (pH 7.4, 37°C, recombinant enzyme); Homo sapiens [Doorn 2004]
- 25 s-1 for hexanophenone (pH 6.0); Canis lupus familiaris [Endo 2007]
- 25 s-1 for prostaglandin E2 (wild-type, 37°C, pH 7.4); Homo sapiens [Gonzalez-Covarrubias 2007]
- 26 s-1 for 2,3-Butanediol (pH 7.5, 37°C); Methanobacterium palustre [Bleicher 1991]
- 26.7 s-1 for NADPH (pH 7.4, 37°C, recombinant isozyme CBR M244); Homo sapiens [Lakhman 2005]
- 3.28 s-1 for p-toluquinone (pH 6.5, 25°C); Gallus gallus [Fukuda 2015]
- 3.47 s-1 for 1,2-naphthoquinone (wild-type, pH 7.4, 25°C); Homo sapiens [Hartmanova 2013]
- 3.47 s-1 for 1,2-naphthoquinone (wild-type, pH 7.4, 37°C); Homo sapiens [Hartmanova 2013]
- 3.48 s-1 for 4-nitrobenzaldehyde (pH 6.5, 25°C); Gallus gallus [Fukuda 2015]
- 3.5 s-1 for S-1-phenyl-1-butanol (pH 7.4); Canis lupus familiaris [Endo 2007]
- 3.52 s-1 for daunorubicin (wild-type, pH 7.4, 37°C); Canis lupus familiaris [Ferguson 2015]
- 3.57 s-1 for 9,10-phenanthrenequinone (wild-type, pH 7.4, 25°C); Homo sapiens [Hartmanova 2013]
- 3.57 s-1 for 9,10-phenanthrenequinone (wild-type, pH 7.4, 37°C); Homo sapiens [Hartmanova 2013]
- 3.67 s-1 for NADPH (pH 6.0, 25°C); Kluyveromyces marxianus [Akita 2015]
- 30.5 s-1 for 3-glutathionyl-hexanal (pH 8.4, 25°C); Homo sapiens [Rotondo 2016]
- 30.8 s-1 for 3-glutathionyl-nonanal (pH 8.4, 25°C); Homo sapiens [Rotondo 2016]
- 30.8 s-1 for glutathionyl-nonanal (at pH 8.4 and 37°C); Homo sapiens [Moschini 2017]
- 32 s-1 for benzoylformic acid ethyl ester (pH 6.0); Canis lupus familiaris [Endo 2007]
- 36.2 s-1 for 9,10-phenanthrenequinone (mutant C227S, pH 7.4, temperature not specified in the publication); Homo sapiens [Staab 2011]
- 36.7 s-1 for 2,3-Pentanedione (pH 7.0, 25°C); Gluconobacter oxydans [Schweiger 2010]
- 39.3 s-1 for Phenylglyoxal (pH 7.0, 25°C); Gluconobacter oxydans [Schweiger 2010]
- 4 s-1 for methyl glyoxal (pH 6.0, 25°C); Kluyveromyces marxianus [Akita 2015]
- 4.17 s-1 for menadione (pH 7.4, 37°C); Gallus gallus [Tang 2012]
- 5 s-1 for 2-Pentanol (pH 7.5, 37°C); Methanobacterium palustre [Bleicher 1991]
- 5 s-1 for Cyclohexanol (pH 7.5, 37°C); Methanobacterium palustre [Bleicher 1991]
- 5.05 s-1 for S-nitrosoglutathione (mutant D236A/K238P/D239K/S240A/I241T/R242K/T243S/V244P, pH 7.4, temperature not specified in the publication); Homo sapiens [Staab 2011]
- 5.13 s-1 for 2,3-Hexanedione (wild-type, pH 7.4, 25°C); Homo sapiens [Hartmanova 2013]
- 5.13 s-1 for 2,3-Hexanedione (wild-type, pH 7.4, 37°C); Homo sapiens [Hartmanova 2013]
- 5.25 s-1 for 9,10-phenanthrenequinone (wild-type, pH 7.4, temperature not specified in the publication); Homo sapiens [Staab 2011]
- 6 s-1 for Cycloheptanone (pH 7.5, 37°C); Methanobacterium palustre [Bleicher 1991]
- 6.3 s-1 for isatin (pH 7.4); Canis lupus familiaris [Endo 2007]
- 6.37 s-1 for 2-hydroxyacetophenone (mutant H68D/P69D, NADH as cofactor); Candida parapsilosis [Zhang 2009b]
- 6.54 s-1 for 2-hydroxyacetophenone (mutant P69D, NADH as cofactor); Candida parapsilosis [Zhang 2009b]
- 6.58 s-1 for 2-hydroxyacetophenone (mutant H68D, NADH as cofactor); Candida parapsilosis [Zhang 2009b]
- 6.63 s-1 for 2-hydroxyacetophenone (mutant S67D, NADH as cofactor); Candida parapsilosis [Zhang 2009b]
- 6.7 s-1 for 1,2-naphthoquinone (after treatment with S-nitrosoglutathione, pH 7.4, 25°C); Homo sapiens [Hartmanova 2013]
- 6.7 s-1 for 1,2-naphthoquinone (enzyme modified by S-nitrosoglutathione, pH 7.4, 37°C); Homo sapiens [Hartmanova 2013]
- 6.7 s-1 for 9,10-phenanthrenequinone (after treatment with S-nitrosoglutathione, pH 7.4, 25°C); Homo sapiens [Hartmanova 2013]
- 6.75 s-1 for 3-glutathionyl-4-hydroxynonanal (pH 8.4, 37°C); Homo sapiens [Moschini 2015]
- 6.76 s-1 for 2-hydroxyacetophenone (mutant S67D/P69D, NADH as cofactor); Candida parapsilosis [Zhang 2009b]
- 6.8 s-1 for 16-ketoestrone (pH 7.4); Canis lupus familiaris [Endo 2007]
- 609 s-1 for diacetyl (pH 7.5, 37°C); Methanobacterium palustre [Bleicher 1991]
- 61 s-1 for daunorubicin (mutant V88I, 37°C, pH 7.4); Homo sapiens [Gonzalez-Covarrubias 2007]
- 64 s-1 for NADH (pH 6.5, 30°C, recombinant mutant S1M1); Starmerella magnoliae [Morikawa 2005]
- 66.7 s-1 for 9,10-phenantrenequinone (at pH 8.4 and 37°C); Homo sapiens [Moschini 2017]
- 8.48 s-1 for menadione (wild-type, pH 7.4, 37°C); Canis lupus familiaris [Ferguson 2015]
- 8.6 s-1 for glutathione-4-oxonon-2-enal (pH 7.4, 37°C, recombinant enzyme); Homo sapiens [Doorn 2004]
- 80 s-1 for Cyclopentanone (pH 7.5, 37°C); Methanobacterium palustre [Bleicher 1991]
- 85 s-1 for menadione (mutant V88I, 37°C, pH 7.4); Homo sapiens [Gonzalez-Covarrubias 2007]
- 86 s-1 for 2-butanone (pH 7.5, 37°C); Methanobacterium palustre [Bleicher 1991]
- 86 s-1 for cyclohexanone (pH 7.5, 37°C); Methanobacterium palustre [Bleicher 1991]
- 870 s-1 for NADPH (pH 6.5, 30°C, recombinant wild-type enzyme); Starmerella magnoliae [Morikawa 2005]
- 9.77 s-1 for 9,10-phenanthrenequinone (enzyme modified by S-nitrosoglutathione, pH 7.4, 37°C); Homo sapiens [Hartmanova 2013]
- 9.77 s-1 for isatin (after treatment with S-nitrosoglutathione, pH 7.4, 25°C); Homo sapiens [Hartmanova 2013]
- 9.9 s-1 for menadione (pH 7.4, 37°C, recombinant isozyme CBR V244); Homo sapiens [Lakhman 2005]
- 91 s-1 for daunorubicin (wild-type, 37°C, pH 7.4); Homo sapiens [Gonzalez-Covarrubias 2007]

kcat/KM:
- 0.0013 mM-1 s-1 for NADPH (isoform Cbr3, at pH 7.0 and 37°C); Mus musculus [Breysse 2020]
- 0.035 mM-1 s-1 for doxorubicin (isoform Cbr3, at pH 7.0 and 37°C); Mus musculus [Breysse 2020]
- 0.12 mM-1 s-1 for doxorubicin (isoform Cbr1, at pH 7.0 and 37°C); Mus musculus [Breysse 2020]
- 0.17 mM-1 s-1 for 4-(methylnitrosamino)-1-(3-pyridyl)-1-butanone (enzyme modified by S-nitrosoglutathione, pH 7.4, 37°C); Homo sapiens [Hartmanova 2013]
- 0.25 mM-1 s-1 for 4-(methylnitrosamino)-1-(3-pyridyl)-1-butanone (wild-type, pH 7.4, 37°C); Homo sapiens [Hartmanova 2013]
- 0.36 mM-1 s-1 for NADPH (isoform Cbr1, at pH 7.0 and 37°C); Mus musculus [Breysse 2020]
- 0.99 mM-1 s-1 for 2,3-Pentanedione (pH 7.0, 25°C); Gluconobacter oxydans [Schweiger 2010]
- 1.3 mM-1 s-1 for 2-Pentanone (pH 7.5, 37°C); Methanobacterium palustre [Bleicher 1991]
- 1.4 mM-1 s-1 for 2,3-Butanediol (pH 7.5, 37°C); Methanobacterium palustre [Bleicher 1991]
- 1.72 mM-1 s-1 for S-nitrosoglutathione (mutant D236A/K238P/D239K/S240A/I241T/R242K/T243S/V244P, pH 7.4, temperature not specified in the publication); Homo sapiens [Staab 2011]
- 11 mM-1 s-1 for acetoin (pH 7.5, 37°C); Methanobacterium palustre [Bleicher 1991]
- 11 mM-1 s-1 for methylglyoxal (pH 7.0, 25°C); Gluconobacter oxydans [Schweiger 2010]
- 11.2 mM-1 s-1 for daunorubicin (enzyme modified by S-nitrosoglutathione, pH 7.4, 37°C); Homo sapiens [Hartmanova 2013]
- 11.3 mM-1 s-1 for oracin (enzyme modified by S-nitrosoglutathione, pH 7.4, 37°C); Homo sapiens [Hartmanova 2013]
- 113 mM-1 s-1 for 9,10-phenanthrenequinone (wild-type, pH 7.4, 25°C); Homo sapiens [Hartmanova 2013]
- 113 mM-1 s-1 for 9,10-phenanthrenequinone (wild-type, pH 7.4, 37°C); Homo sapiens [Hartmanova 2013]
- 11600 mM-1 s-1 for NADP+ (pH 7.5, 37°C); Methanobacterium palustre [Bleicher 1991]
- 12.2 mM-1 s-1 for oracin (wild-type, pH 7.4, 37°C); Homo sapiens [Hartmanova 2013]
- 1281 mM-1 s-1 for 3-glutathionyl-hexanal (pH 8.4, 25°C); Homo sapiens [Rotondo 2016]
- 13 mM-1 s-1 for cyclohexanone (pH 7.5, 37°C); Methanobacterium palustre [Bleicher 1991]
- 148.3 mM-1 s-1 for 9,10-phenanthrenequinone (wild-type, pH 7.4, temperature not specified in the publication); Homo sapiens [Staab 2011]
- 15.7 mM-1 s-1 for 4-benzoylpyridine (after treatment with S-nitrosoglutathione, pH 7.4, 25°C); Homo sapiens [Hartmanova 2013]
- 15.7 mM-1 s-1 for 4-benzoylpyridine (enzyme modified by S-nitrosoglutathione, pH 7.4, 37°C); Homo sapiens [Hartmanova 2013]
- 18.3 mM-1 s-1 for daunorubicin (wild-type, pH 7.4, 37°C); Homo sapiens [Hartmanova 2013]
- 18.3 mM-1 s-1 for isatin (after treatment with S-nitrosoglutathione, pH 7.4, 25°C); Homo sapiens [Hartmanova 2013]
- 18.3 mM-1 s-1 for isatin (enzyme modified by S-nitrosoglutathione, pH 7.4, 37°C); Homo sapiens [Hartmanova 2013]
- 19 mM-1 s-1 for Cyclopentanone (pH 7.5, 37°C); Methanobacterium palustre [Bleicher 1991]
- 2.5 mM-1 s-1 for S-nitrosoglutathione (mutant C227S, pH 7.4, temperature not specified in the publication); Homo sapiens [Staab 2011]
- 203 mM-1 s-1 for diacetyl (pH 7.5, 37°C); Methanobacterium palustre [Bleicher 1991]
- 21.7 mM-1 s-1 for isatin (wild-type, pH 7.4, 25°C); Homo sapiens [Hartmanova 2013]
- 21.7 mM-1 s-1 for isatin (wild-type, pH 7.4, 37°C); Homo sapiens [Hartmanova 2013]
- 21.7 mM-1 s-1 for menadione (after treatment with S-nitrosoglutathione, pH 7.4, 25°C); Homo sapiens [Hartmanova 2013]
- 21.7 mM-1 s-1 for menadione (enzyme modified by S-nitrosoglutathione, pH 7.4, 37°C); Homo sapiens [Hartmanova 2013]
- 23 mM-1 s-1 for Cyclopentanol (pH 7.5, 37°C); Methanobacterium palustre [Bleicher 1991]
- 24.58 mM-1 s-1 for S-nitrosoglutathione (mutant Q142M/C143S/P230W/D236A/K238P/D239K/S240A/I241T/R242K/T243S/V244P/H270S, pH 7.4, temperature not specified in the publication); Homo sapiens [Staab 2011]
- 25 mM-1 s-1 for 1-(3-methyl-4-oxidoquinoxalin-2-yl)ethanone (pH 7.4, 37°C); Sus scrofa [Tang 2012]
- 25 mM-1 s-1 for 2,3-Hexanedione (after treatment with S-nitrosoglutathione, pH 7.4, 25°C); Homo sapiens [Hartmanova 2013]
- 25 mM-1 s-1 for 2,3-Hexanedione (enzyme modified by S-nitrosoglutathione, pH 7.4, 37°C); Homo sapiens [Hartmanova 2013]
- 26 mM-1 s-1 for 1-(3-methyl-4-oxidoquinoxalin-2-yl)ethanone (pH 7.4, 37°C); Gallus gallus [Tang 2012]
- 27 mM-1 s-1 for (S)-2-butanol (pH 7.5, 37°C); Methanobacterium palustre [Bleicher 1991]
- 2828 mM-1 s-1 for 9,10-phenanthrenequinone (mutant C227S, pH 7.4, temperature not specified in the publication); Homo sapiens [Staab 2011]
- 31.6 mM-1 s-1 for 2,3-Hexanedione (wild-type, pH 7.4, 25°C); Homo sapiens [Hartmanova 2013]
- 31.7 mM-1 s-1 for 2,3-Hexanedione (wild-type, pH 7.4, 37°C); Homo sapiens [Hartmanova 2013]
- 321 mM-1 s-1 for propanone (pH 7.5, 37°C); Methanobacterium palustre [Bleicher 1991]
- 38.3 mM-1 s-1 for menadione (wild-type, pH 7.4, 25°C); Homo sapiens [Hartmanova 2013]
- 38.3 mM-1 s-1 for menadione (wild-type, pH 7.4, 37°C); Homo sapiens [Hartmanova 2013]
- 4 mM-1 s-1 for 1-(3-methyl-1,4-dioxidoquinoxalin-2-yl)ethanone (pH 7.4, 37°C); Gallus gallus [Tang 2012]
- 4.8 mM-1 s-1 for 4-benzoylpyridine (wild-type, pH 7.4, 25°C); Homo sapiens [Hartmanova 2013]
- 4.8 mM-1 s-1 for 4-benzoylpyridine (wild-type, pH 7.4, 37°C); Homo sapiens [Hartmanova 2013]
- 42 mM-1 s-1 for 2-butanol (pH 7.5, 37°C); Methanobacterium palustre [Bleicher 1991]
- 4615 mM-1 s-1 for 3-glutathionyl-nonanal (pH 8.4, 25°C); Homo sapiens [Rotondo 2016]
- 5.75 mM-1 s-1 for 1-(3-methyl-1,4-dioxidoquinoxalin-2-yl)ethanone (pH 7.4, 37°C); Sus scrofa [Tang 2012]
- 50 mM-1 s-1 for 1,2-naphthoquinone (wild-type, pH 7.4, 25°C); Homo sapiens [Hartmanova 2013]
- 50 mM-1 s-1 for 1,2-naphthoquinone (wild-type, pH 7.4, 37°C); Homo sapiens [Hartmanova 2013]
- 5185 mM-1 s-1 for NADPH (pH 8.4, 25°C); Homo sapiens [Rotondo 2016]
- 5200 mM-1 s-1 for NADPH (pH 7.5, 37°C); Methanobacterium palustre [Bleicher 1991]
- 533 mM-1 s-1 for 9,10-phenanthrenequinone (after treatment with S-nitrosoglutathione, pH 7.4, 25°C); Homo sapiens [Hartmanova 2013]
- 533 mM-1 s-1 for 9,10-phenanthrenequinone (enzyme modified by S-nitrosoglutathione, pH 7.4, 37°C); Homo sapiens [Hartmanova 2013]
- 54.5 mM-1 s-1 for menadione (pH 7.4, 37°C); Gallus gallus [Tang 2012]
- 56.7 mM-1 s-1 for 1,2-naphthoquinone (after treatment with S-nitrosoglutathione, pH 7.4, 25°C); Homo sapiens [Hartmanova 2013]
- 56.7 mM-1 s-1 for 1,2-naphthoquinone (enzyme modified by S-nitrosoglutathione, pH 7.4, 37°C); Homo sapiens [Hartmanova 2013]
- 6.4 mM-1 s-1 for 2,3-Pentanedione (pH 7.0, 25°C); Gluconobacter oxydans [Schweiger 2010]
- 7.5 mM-1 s-1 for menadione (pH 7.4, 37°C); Sus scrofa [Tang 2012]
- 73.3 mM-1 s-1 for 1,4-Naphthoquinone (wild-type, pH 7.4, 25°C); Homo sapiens [Hartmanova 2013]
- 73.3 mM-1 s-1 for 1,4-Naphthoquinone (wild-type, pH 7.4, 37°C); Homo sapiens [Hartmanova 2013]
- 8.2 mM-1 s-1 for Phenylglyoxal (pH 7.0, 25°C); Gluconobacter oxydans [Schweiger 2010]
- 8.7 mM-1 s-1 for 1,4-Naphthoquinone (after treatment with S-nitrosoglutathione, pH 7.4, 25°C); Homo sapiens [Hartmanova 2013]
- 8.7 mM-1 s-1 for 1,4-Naphthoquinone (enzyme modified by S-nitrosoglutathione, pH 7.4, 37°C); Homo sapiens [Hartmanova 2013]
- 80 mM-1 s-1 for (R)-2-butanol (pH 7.5, 37°C); Methanobacterium palustre [Bleicher 1991]
- 81 mM-1 s-1 for 2-propanol (pH 7.5, 37°C); Methanobacterium palustre [Bleicher 1991]
- 885 mM-1 s-1 for 3-glutathionyl-propanal (pH 8.4, 25°C); Homo sapiens [Rotondo 2016]
- 9 mM-1 s-1 for 2-butanone (pH 7.5, 37°C); Methanobacterium palustre [Bleicher 1991]
- 9.93 mM-1 s-1 for S-nitrosoglutathione (mutant P230W/D236A/K238P/D239K/S240A/I241T/R242K/T243S/V244PpH 7.4, temperature not specified in the publication); Homo sapiens [Staab 2011]
- 93.45 mM-1 s-1 for S-nitrosoglutathione (wild-type, pH 7.4, temperature not specified in the publication); Homo sapiens [Staab 2011]

Enzyme: EC 1.1.1.184: carbonyl reductase (NADPH).

References:
[Doorn 2004] Doorn, J.A.; Maser, E.; Blum, A.; Claffey, D.J.; Petersen, D.R. Human carbonyl reductase catalyzes reduction of 4-oxonon-2-enal (2004), Biochemistry, 43, 13106-13114.
[Morikawa 2005] Morikawa, S.; Nakai, T.; Yasohara, Y.; Nanba, H.; Kizaki, N.; Hasegawa, J. Highly active mutants of carbonyl reductase S1 with inverted coenzyme specificity and production of optically active alcohols (2005), Biosci. Biotechnol. Biochem., 69, 544-552.
[Lakhman 2005] Lakhman, S.S.; Ghosh, D.; Blanco, J.G. Functional significance of a natural allelic variant of human carbonyl reductase 3 (CBR3) (2005), Drug Metab. Dispos., 33, 254-257.
[Zhang 2008a] Zhang, R.; Xu, Y.; Sun, Y.; Nie, Y.; Mu, X.; Li, X.; Zhang, X.C.; Rao, Z. Crystallization and preliminary X-ray crystallographic analysis of a carbonyl reductase from Candida parapsilosis (2008), Acta Crystallogr. Sect. F, 64, 252-254.
[Endo 2007] Endo, S.; Matsunaga, T.; Nagano, M.; Abe, H.; Ishikura, S.; Imamura, Y.; Hara, A. Characterization of an oligomeric carbonyl reductase of dog liver: its identity with peroxisomal tetrameric carbonyl reductase (2007), Biol. Pharm. Bull., 30, 1787-1791.
[Gonzalez-Covarrubias 2007] Gonzalez-Covarrubias, V.; Ghosh, D.; Lakhman, S.S.; Pendyala, L.; Blanco, J.G. A functional genetic polymorphism on human carbonyl reductase 1 (CBR1 V88I) impacts on catalytic activity and NADPH binding affinity (2007), Drug Metab. Dispos., 35, 973-980.
[Miura 2008] Miura, T.; Nishinaka, T.; Terada, T. Different functions between human monomeric carbonyl reductase 3 and carbonyl reductase 1 (2008), Mol. Cell. Biochem., 315, 113-121.
[Zhang 2009b] Zhang, R.; Xu, Y.; Sun, Y.; Zhang, W.; Xiao, R. Ser67Asp and His68Asp substitutions in candida parapsilosis carbonyl reductase alter the coenzyme specificity and enantioselectivity of ketone reduction (2009), Appl. Environ. Microbiol., 75, 2176-2183.
[Miura 2009a] Miura, T.; Nishinaka, T.; Takama, M.; Murakami, M.; Terada, T. Chinese hamster monomeric carbonyl reductases of the short-chain dehydrogenase/reductase superfamily (2009), Chem. Biol. Interact., 178, 110-116.
[Miura 2009b] Miura, T.; Itoh, Y.; Takada, M.; Tsutsui, H.; Yukimura, T.; Nishinaka, T.; Terada, T. Investigation of the role of the amino acid residue at position 230 for catalysis in monomeric carbonyl reductase 3 (2009), Chem. Biol. Interact., 178, 211-214.
[Kassner 2008] Kassner, N.; Huse, K.; Martin, H.J.; Goedtel-Armbrust, U.; Metzger, A.; Meineke, I.; Brockmoeller, J.; Klein, K.; Zanger, U.M.; Maser, E.; Wojnowski, L. Carbonyl reductase 1 is a predominant doxorubicin reductase in the human liver (2008), Drug Metab. Dispos., 36, 2113-2120.
[Bains 2009] Bains, O.S.; Karkling, M.J.; Grigliatti, T.A.; Reid, R.E.; Riggs, K.W. Two nonsynonymous single nucleotide polymorphisms of human carbonyl reductase 1 demonstrate reduced in vitro metabolism of daunorubicin and doxorubicin (2009), Drug Metab. Dispos., 37, 1107-1114.
[Zhang 2008b] Zhang, R.; Zhu, G.; Zhang, W.; Cao, S.; Ou, X.; Li, X.; Bartlam, M.; Xu, Y.; Zhang, X.C.; Rao, Z. Crystal structure of a carbonyl reductase from Candida parapsilosis with anti-Prelog stereospecificity (2008), Protein Sci., 17, 1412-1423.
[Ma 2013] Ma, Y.H.; Lv, D.Q.; Zhou, S.; Lai, D.Y.; Chen, Z.M. Characterization of an aldo-keto reductase from Thermotoga maritima with high thermostability and a broad substrate spectrum (2013), Biotechnol. Lett., 35, 757-762.
[Schweiger 2010] Schweiger, P.; Gross, H.; Deppenmeier, U. Characterization of two aldo-keto reductases from Gluconobacter oxydans 621H capable of regio- and stereoselective alpha-ketocarbonyl reduction (2010), Appl. Microbiol. Biotechnol., 87, 1415-1426.
[Staab 2011] Staab, C.A.; Hartmanova, T.; El-Hawari, Y.; Ebert, B.; Kisiela, M.; Wsol, V.; Martin, H.J.; Maser, E. Studies on reduction of S-nitrosoglutathione by human carbonyl reductases 1 and 3 (2011), Chem. Biol. Interact., 191, 95-103.
[Hartmanova 2013] Hartmanova, T.; Tambor, V.; Len?o, J.; Staab-Weijnitz, C.A.; Maser, E.; Wsol, V. S-nitrosoglutathione covalently modifies cysteine residues of human carbonyl reductase 1 and affects its activity (2013), Chem. Biol. Interact., 202, 136-145.
[Tang 2012] Tang, X.; Mu, P.; Wu, J.; Jiang, J.; Zhang, C.; Zheng, M.; Deng, Y. Carbonyl reduction of mequindox by chicken and porcine cytosol and cloned carbonyl reductase 1 (2012), Drug Metab. Dispos., 40, 788-795.
[Bleicher 1991] Bleicher, K.; Winter, J. Purification and properties of F420- and NADP(+)-dependent alcohol dehydrogenases of Methanogenium liminatans and Methanobacterium palustre, specific for secondary alcohols (1991), Eur. J. Biochem., 200, 43-51.
[Ferguson 2015] Ferguson, D.C.; Cheng, Q.; Blanco, J.G. Characterization of the canine snthracycline-metabolizing enzyme carbonyl reductase 1 (cbr1) and the functional isoform cbr1 V218 (2015), Drug Metab. Dispos., 43, 922-927.
[Fukuda 2016] Fukuda, Y.; Sakuraba, H.; Araki, T.; Ohshima, T.; Yoneda, K. Catalytic properties and crystal structure of thermostable NAD(P)H-dependent carbonyl reductase from the hyperthermophilic archaeon Aeropyrum pernix K1 (2016), Enzyme Microb. Technol., 91, 17-25.
[Fukuda 2015] Fukuda, Y.; Sone, T.; Sakuraba, H.; Araki, T.; Ohshima, T.; Shibata, T.; Yoneda, K. A novel NAD(P)H-dependent carbonyl reductase specifically expressed in the thyroidectomized chicken fatty liver: catalytic properties and crystal structure (2015), FEBS J., 282, 3918-3928.
[Akita 2015] Akita, H.; Watanabe, M.; Suzuki, T.; Nakashima, N.; Hoshino, T. Molecular cloning and characterization of two YGL039w genes encoding broad specificity NADPH-dependent aldehyde reductases from Kluyveromyces marxianus strain DMB1 (2015), FEMS Microbiol. Lett., 362, pii: fnv116.
[Moschini 2015] Moschini, R.; Peroni, E.; Rotondo, R.; Renzone, G.; Melck, D.; Cappiello, M.; Srebot, M.; Napolitano, E.; Motta, A.; Scaloni, A.; Mura, U.; Del-Corso, A. NADP(+)-dependent dehydrogenase activity of carbonyl reductase on glutathionylhydroxynonanal as a new pathway for hydroxynonenal detoxification (2015), Free Radic. Biol. Med., 83, 66-76.
[Rotondo 2016] Rotondo, R.; Moschini, R.; Renzone, G.; Tuccinardi, T.; Balestri, F.; Cappiello, M.; Scaloni, A.; Mura, U.; Del-Corso, A. Human carbonyl reductase 1 as efficient catalyst for the reduction of glutathionylated aldehydes derived from lipid peroxidation (2016), Free Radic. Biol. Med., 99, 323-332.
[Moschini 2017] Moschini, R.; Rotondo, R.; Renzone, G.; Balestri, F.; Cappiello, M.; Scaloni, A.; Mura, U.; Del-Corso, A. Kinetic features of carbonyl reductase 1 acting on glutathionylated aldehydes (2017), Chem. Biol. Interact., 276, 127-132 .
[Breysse 2020] Breysse, D.H.; Boone, R.M.; Long, C.M.; Merrill, M.E.; Schaupp, C.M.; White, C.C.; Kavanagh, T.J.; Schmidt, E.E.; Merrill, G.F. Carbonyl reductase 1 plays a significant role in converting doxorubicin to cardiotoxic doxorubicinol in mouse liver, but the majority of the doxorubicinol-forming activity remains unidentified (2020), Drug Metab. Dispos., 48, 187-197 .